Automatic matches of the figure's words to Homo sapiens gene names (unchecked): PTEN, EIF2A, KDM4B, EIF2D, ATF4, ATF3

Caption: Schematic representation of the proposed mechanisms of over-activation of UPR to trigger apoptosis. Stepwise activation of the UPR pathway by PTEN deficiency, KDM4B inhibition, and PI3K/AKT inhibition leads to cell death in breast cancer cells.
Paper: KDM4B-regulated unfolded protein response as a therapeutic vulnerability in PTEN-deficient breast cancer. Wenyu Wang, et al. J Exp Med. 2018 Nov 5;215(11):2833-2849. PMC6219741, Figure 8
Pathway figure: The proposed mechanisms of over-activation of UPR to trigger apoptosis
